8-hydroxy-(+)-delta-cadinene (cpd25716) in ModelSEED biochemistry

formula C15H24O, charge 0, mass 220.0; SMILES CC1=C[C@@H]2C(=C(C)CC[C@H]2C(C)C)C(O)C1; InChIKey NOCUZOKOOMNRCW-RFHHWMCGSA-N

MetaCyc CPD-9523

Formed in:
- NADPH + O2 + H+ + (+)-delta-Cadinene => H2O + NADP + 8-hydroxy-(+)-delta-cadinene (rxn25322, EC 1.14.13.-)
- O2 + (+)-delta-Cadinene + Reduced flavin <=> H2O + H+ + Flavin + 8-hydroxy-(+)-delta-cadinene (rxn40948)
Consumed in:
- 8-hydroxy-(+)-delta-cadinene => desoxyhemigossypol (rxn25324)